# STMN4
Organism: Homo sapiens
Identifier: Q9H169
Protein name: Stathmin-4

Regulation collected from pathway and interaction resources:
- Binding partners, no direction known: IMMT [HPRD, SPIKE; PMID 16169070, 16713569]; PHIP [HPRD, SPIKE; PMID 16169070]

Intercellular roles and location: intracellular